Organism: Arabidopsis thaliana (Mouse-ear cress)

Member: ARMADILLO BTB ARABIDOPSIS PROTEIN 1, gene ABAP1 (At5g13060), UniProt B7U179
  Location: Nucleus
  Function: May act as a substrate-specific adapter of an E3 ubiquitin-protein ligase complex (CUL3-RBX1-BTB) which mediates the ubiquitination and subsequent proteasomal degradation of target proteins (By similarity). In association with TCP24, exerts a negative role in cell proliferation in leaves, possibly by inhibiting mitotic DNA replication.
Member: Adagio protein 1, gene ADO1 (At5g57360), UniProt Q94BT6
  Location: Nucleus. Cytoplasm
  Function: Component of an E3 ubiquitin ligase complex that plays a central role in blue light-dependent circadian cycles. Acts as a blue light photoreceptor, due to the presence of FMN, that mediates light-regulated protein degradation of critical clock components by targeting them to the proteasome complex. The SCF(ADO1) E3 ubiquitin ligase complex is involved in the regulation of circadian clock-dependent processes including the transition to flowering time, hypocotyl elongation, cotyledons and leaf movement rhythms. APRR1/TOC1 and APRR5, but not 'GIGANTEA', are proteolytic substrates of this ubiquitin ligase complex. Blue light enhances cooperative stabilization of 'GIGANTEA' and ADO1/ZTL, leading to amplification and sharpening of the expression profile of APRR1/TOC1. ADO1/ZTL interacts with ADO3, preventing the interaction of ADO3 with CDF1.
Member: Adagio protein 2, gene ADO2 (At2g18915), UniProt Q8W420
  Location: Nucleus. Cytoplasm
  Function: Component of an E3 ubiquitin ligase complex that plays a central role in blue light-dependent circadian cycles. Acts as a blue light photoreceptor, due to the presence of FMN, that mediates light-regulated protein degradation of critical clock components by targeting them to the proteasome complex. The SCF(ADO2) E3 ubiquitin ligase complex is involved in the regulation of circadian clock-dependent processes including the transition to flowering time, hypocotyl elongation, cotyledons and leaf movement rhythms. APRR1/TOC1 and APRR5 seem to be substrates of the SCF(ADO2) complex. ADO2 interacts with ADO3 and export it to cytoplasmic speckles, preventing the interaction of ADO3 with CDF1. Ubiquitination of ADO2 is not involved in this recruitment.
Member: Adagio protein 3, gene ADO3 (At1g68050), UniProt Q9C9W9
  Location: Nucleus. Cytoplasm
  Function: Component of an E3 ubiquitin ligase complex that plays a central role in blue light-dependent circadian cycles. Acts as a blue light photoreceptor, due to the presence of FMN, that mediates light-regulated protein degradation of critical clock components by targeting them to the proteasome complex. The SCF(ADO3) E3 ubiquitin ligase complex is involved in the regulation of circadian clock-dependent processes including transition to flowering time, hypocotyl elongation, cotyledons and leaf movement rhythms. Forms a complex with 'GIGANTEA' (GI) to regulate 'CONSTANS' (CO) expression. Promotes CO expression during the light period of long days by decreasing the stability of CDF1 and CDF2 and by interacting directly with the CO protein and stabilizing it. ADO3 function is mainly GI dependent. Does not act as a regulator of CDF1 transcription. The interactions of ADO1/ZTL and ADO2 with ADO3 prevent its interaction with CDF1.
Member: Protein AUXIN SIGNALING F-BOX 2, gene AFB2 (At3g26810), UniProt Q9LW29
  Location: Nucleus
  Function: Component of SCF(ASK-cullin-F-box) E3 ubiquitin ligase complexes, which may mediate the ubiquitination and subsequent proteasomal degradation of target proteins. Confers sensitivity to the virulent bacterial pathogen P.syringae (By similarity). Auxin receptor that mediates Aux/IAA proteins proteasomal degradation and auxin-regulated transcription. Involved in embryogenesis regulation by auxin.
Member: Protein AUXIN SIGNALING F-BOX 3, gene AFB3 (At1g12820), UniProt Q9LPW7
  Location: Nucleus
  Function: Confers sensitivity to the virulent bacterial pathogen P.syringae (By similarity). Component of SCF(ASK-cullin-F-box) E3 ubiquitin ligase complexes, which may mediate the ubiquitination and subsequent proteasomal degradation of target proteins. Auxin receptor that mediates Aux/IAA proteins proteasomal degradation and auxin-regulated transcription. Involved in embryogenesis regulation by auxin.
Member: F-box protein AFR, gene AFR (At2g24540), UniProt Q8LAW2
  Function: Component of SCF (ASK-cullin-F-box) E3 ubiquitin ligase complexes, which may mediate the ubiquitination and subsequent proteasomal degradation of target proteins (By similarity). Part of the phyA-mediated signaling transduction pathway leading to the regulation of gene expression and hypocotyls elongation in response to red and far-red light exposure.
Member: E3 ubiquitin-protein ligase AIP2, gene AIP2 (At5g20910), UniProt Q8RXD3, EC 2.3.2.27
  S-ubiquitinyl-[E2 ubiquitin-conjugating enzyme]-L-cysteine + [acceptor protein]-L-lysine = [E2 ubiquitin-conjugating enzyme]-L-cysteine + N(6)-ubiquitinyl-[acceptor protein]-L-lysine. PMID:15644464
  Location: Nucleus. Cytoplasm
  Function: E3 ubiquitin-protein ligase that acts as a negative regulator of abscisic acid (ABA) signaling. Mediates ubiquitination and subsequent proteasomal degradation of the transcription factor ABI3.
Member: Anaphase-promoting complex subunit 1, gene APC1 (At5g05560), UniProt Q9FFF9
  Location: Nucleus
  Function: Component of the anaphase promoting complex/cyclosome (APC/C), a cell cycle-regulated E3 ubiquitin-protein ligase complex that controls progression through mitosis and the G1 phase of the cell cycle. The APC/C complex controls several key steps in the cell cycle by mediating ubiquitination and subsequent degradation of target proteins such as cyclins. The APC/C complex is required for the female gametophyte development and is involved in several aspect of development by controlling cell division and cell elongation. Involved in the control of endoreduplication (By similarity).
Member: Anaphase-promoting complex subunit 10, gene APC10 (At2g18290), UniProt Q9ZPW2
  Location: Nucleus
  Function: Component of the anaphase promoting complex/cyclosome (APC/C), a cell cycle-regulated E3 ubiquitin-protein ligase complex that controls progression through mitosis and the G1 phase of the cell cycle. The APC/C complex controls several key steps in the cell cycle by mediating the ubiquitination and subsequent degradation of target proteins such as cyclins. The APC/C complex is required for the female gametophyte development and is involved in several other aspects of development. Involved in the control of endoreduplication.
Member: Anaphase-promoting complex subunit 11, gene APC11 (At3g05870), UniProt Q9M9L0
  Location: Cytoplasm. Nucleus
  Function: Component of the anaphase promoting complex/cyclosome (APC/C), a cell cycle-regulated E3 ubiquitin-protein ligase complex that controls progression through mitosis and the G1 phase of the cell cycle. The APC/C complex controls several key steps in the cell cycle by mediating ubiquitination and subsequent degradation of target proteins such as cyclins. The APC/C complex is required for the female gametophyte development and is involved in several aspect of development by controlling cell division and cell elongation. Involved in the control of endoreduplication. May recruit the E2 ubiquitin-conjugating enzymes to the complex (By similarity).
  Evidence for the pathway: curator inference
Member: Anaphase-promoting complex subunit 13, gene APC13 (At1g73177), UniProt Q8L981
  Location: Nucleus
  Function: Component of the anaphase promoting complex/cyclosome (APC/C), a cell cycle-regulated E3 ubiquitin ligase that controls progression through mitosis and the G1 phase of the cell cycle. The APC/C complex acts by mediating ubiquitination and subsequent degradation of target proteins (By similarity). Regulates global growth and development, including phyllotaxis and apical dominance (PubMed:17627280). Required for pollen maturation. Promotes (pri) miRNA transcription of each MIR159 genes (PubMed:21441434).
  Evidence for the pathway: by similarity
Member: Anaphase-promoting complex subunit 2, gene APC2 (At2g04660), UniProt Q8H1U5
  Location: Nucleus
  Function: Component of the anaphase promoting complex/cyclosome (APC/C), a cell cycle-regulated E3 ubiquitin-protein ligase complex that controls progression through mitosis and the G1 phase of the cell cycle. The APC/C complex controls several key steps in the cell cycle by mediating ubiquitination and subsequent degradation of target proteins such as cyclins. The APC/C complex is required for the female gametophyte development and is involved in several aspect of development by controlling cell division and cell elongation. Involved in the control of endoreduplication.
Member: Anaphase-promoting complex subunit 4, gene APC4 (At4g21530), UniProt O65418
  Location: Nucleus
  Function: Component of the anaphase promoting complex/cyclosome (APC/C), a cell cycle-regulated E3 ubiquitin-protein ligase complex that controls progression through mitosis and the G1 phase of the cell cycle. The APC/C complex controls several key steps in the cell cycle by mediating ubiquitination and subsequent degradation of target proteins such as cyclins. The APC/C complex is required for the female gametophyte development and is involved in several aspect of development by controlling cell division and cell elongation. Involved in the control of endoreduplication (By similarity).
Member: Anaphase-promoting complex subunit 5, gene APC5 (At1g06590), UniProt Q8H1U4
  Location: Nucleus
  Function: Component of the anaphase promoting complex/cyclosome (APC/C), a cell cycle-regulated E3 ubiquitin-protein ligase complex that controls progression through mitosis and the G1 phase of the cell cycle. The APC/C complex controls several key steps in the cell cycle by mediating ubiquitination and subsequent degradation of target proteins such as cyclins. The APC/C complex is required for the female gametophyte development and is involved in several aspect of development by controlling cell division and cell elongation. Involved in the control of endoreduplication (By similarity).
Member: Anaphase-promoting complex subunit 6, gene APC6 (At1g78770), UniProt B3DNN5
  Location: Nucleus
  Function: Component of the anaphase promoting complex/cyclosome (APC/C), a cell cycle-regulated E3 ubiquitin-protein ligase complex that controls progression through mitosis and the G1 phase of the cell cycle. The APC/C complex controls several key steps in the cell cycle by mediating ubiquitination and subsequent degradation of target proteins such as cyclins. The APC/C complex is required for the female gametophyte development and is involved in several aspect of development by controlling cell division and cell elongation. Involved in the control of endoreduplication.
Member: Anaphase-promoting complex subunit 7, gene APC7 (At2g39090), UniProt Q8VY89
  Location: Nucleus
  Function: Component of the anaphase promoting complex/cyclosome (APC/C), a cell cycle-regulated E3 ubiquitin-protein ligase complex that controls progression through mitosis and the G1 phase of the cell cycle. The APC/C complex controls several key steps in the cell cycle by mediating ubiquitination and subsequent degradation of target proteins such as cyclins. The APC/C complex is required for the female gametophyte development and is involved in several aspect of development by controlling cell division and cell elongation. Involved in the control of endoreduplication (By similarity).
Member: Anaphase-promoting complex subunit 8, gene APC8 (At3g48150), UniProt Q9STS3
  Location: Nucleus
  Function: Component of the anaphase promoting complex/cyclosome (APC/C), a cell cycle-regulated E3 ubiquitin-protein ligase complex that controls progression through mitosis and the G1 phase of the cell cycle. The APC/C complex controls several key steps in the cell cycle by mediating ubiquitination and subsequent degradation of target proteins such as cyclins. The APC/C complex is required for the female gametophyte development and is involved in several aspect of development by controlling cell division and cell elongation. Involved in the control of endoreduplication.
Member: E3 ubiquitin-protein ligase APD1, gene APD1 (At2g38185), UniProt Q0WS06, EC 2.3.2.27
  S-ubiquitinyl-[E2 ubiquitin-conjugating enzyme]-L-cysteine + [acceptor protein]-L-lysine = [E2 ubiquitin-conjugating enzyme]-L-cysteine + N(6)-ubiquitinyl-[acceptor protein]-L-lysine.
  Location: Endomembrane system; Multi-pass membrane protein. Vacuole membrane; Multi-pass membrane protein
  Function: Involved in pollen mitosis II (PMII) regulation during male gametogenesis.
  Evidence for the pathway: by similarity
Member: E3 ubiquitin-protein ligase APD2, gene APD2 (At5g01450), UniProt Q6DBH0, EC 2.3.2.27
  S-ubiquitinyl-[E2 ubiquitin-conjugating enzyme]-L-cysteine + [acceptor protein]-L-lysine = [E2 ubiquitin-conjugating enzyme]-L-cysteine + N(6)-ubiquitinyl-[acceptor protein]-L-lysine. PMID:22897245
  Location: Endomembrane system; Multi-pass membrane protein
  Evidence for the pathway: experimental (PMID:22897245)
Member: E3 ubiquitin-protein ligase APD3, gene APD3 (At2g38220), UniProt B3H754, EC 2.3.2.27
  S-ubiquitinyl-[E2 ubiquitin-conjugating enzyme]-L-cysteine + [acceptor protein]-L-lysine = [E2 ubiquitin-conjugating enzyme]-L-cysteine + N(6)-ubiquitinyl-[acceptor protein]-L-lysine.
  Location: Endomembrane system; Multi-pass membrane protein. Vacuole membrane; Multi-pass membrane protein
  Evidence for the pathway: by similarity
Member: E3 ubiquitin-protein ligase APD4, gene APD4 (At2g38195), UniProt F4ISV9, EC 2.3.2.27
  S-ubiquitinyl-[E2 ubiquitin-conjugating enzyme]-L-cysteine + [acceptor protein]-L-lysine = [E2 ubiquitin-conjugating enzyme]-L-cysteine + N(6)-ubiquitinyl-[acceptor protein]-L-lysine.
  Location: Endomembrane system; Multi-pass membrane protein. Vacuole membrane; Multi-pass membrane protein
  Evidence for the pathway: by similarity
Member: Probable E3 ubiquitin-protein ligase ARI1, gene ARI1 (At4g34370), UniProt Q949V6, EC 2.3.2.31
  [E2 ubiquitin-conjugating enzyme]-S-ubiquitinyl-L-cysteine + [acceptor protein]-L-lysine = [E2 ubiquitin-conjugating enzyme]-L-cysteine + [acceptor protein]-N(6)-ubiquitinyl-L-lysine.
  Cofactors: Zn(2+)
  Function: Might act as an E3 ubiquitin-protein ligase, or as part of E3 complex, which accepts ubiquitin from specific E2 ubiquitin-conjugating enzymes and then transfers it to substrates.
Member: Probable E3 ubiquitin-protein ligase ARI10, gene ARI10 (At2g31760), UniProt Q9SKC4, EC 2.3.2.31
  [E2 ubiquitin-conjugating enzyme]-S-ubiquitinyl-L-cysteine + [acceptor protein]-L-lysine = [E2 ubiquitin-conjugating enzyme]-L-cysteine + [acceptor protein]-N(6)-ubiquitinyl-L-lysine.
  Cofactors: Zn(2+)
Member: Probable E3 ubiquitin-protein ligase ARI11, gene ARI11 (At2g31780), UniProt Q9SKC2, EC 2.3.2.31
  [E2 ubiquitin-conjugating enzyme]-S-ubiquitinyl-L-cysteine + [acceptor protein]-L-lysine = [E2 ubiquitin-conjugating enzyme]-L-cysteine + [acceptor protein]-N(6)-ubiquitinyl-L-lysine.
  Cofactors: Zn(2+)
Member: Probable E3 ubiquitin-protein ligase ARI12, gene ARI12 (At1g05880), UniProt Q84RQ9, EC 2.3.2.31
  [E2 ubiquitin-conjugating enzyme]-S-ubiquitinyl-L-cysteine + [acceptor protein]-L-lysine = [E2 ubiquitin-conjugating enzyme]-L-cysteine + [acceptor protein]-N(6)-ubiquitinyl-L-lysine.
  Cofactors: Zn(2+)
Member: Probable E3 ubiquitin-protein ligase ARI13, gene ARI13 (At5g63750), UniProt Q9FFN9, EC 2.3.2.31
  [E2 ubiquitin-conjugating enzyme]-S-ubiquitinyl-L-cysteine + [acceptor protein]-L-lysine = [E2 ubiquitin-conjugating enzyme]-L-cysteine + [acceptor protein]-N(6)-ubiquitinyl-L-lysine.
  Cofactors: Zn(2+)
  Function: Might act as an E3 ubiquitin-protein ligase, or as part of E3 complex, which accepts ubiquitin from specific E2 ubiquitin-conjugating enzymes and then transfers it to substrates.
Member: Probable E3 ubiquitin-protein ligase ARI14, gene ARI14 (At5g63730), UniProt Q9FFP1, EC 2.3.2.31
  [E2 ubiquitin-conjugating enzyme]-S-ubiquitinyl-L-cysteine + [acceptor protein]-L-lysine = [E2 ubiquitin-conjugating enzyme]-L-cysteine + [acceptor protein]-N(6)-ubiquitinyl-L-lysine.
  Cofactors: Zn(2+)
Member: Probable E3 ubiquitin-protein ligase ARI15, gene ARI15 (At5g63760), UniProt Q84RQ8, EC 2.3.2.31
  [E2 ubiquitin-conjugating enzyme]-S-ubiquitinyl-L-cysteine + [acceptor protein]-L-lysine = [E2 ubiquitin-conjugating enzyme]-L-cysteine + [acceptor protein]-N(6)-ubiquitinyl-L-lysine.
  Cofactors: Zn(2+)
Member: Probable E3 ubiquitin-protein ligase ARI16, gene ARI16 (At5g08730), UniProt Q9C5A4, EC 2.3.2.31
  [E2 ubiquitin-conjugating enzyme]-S-ubiquitinyl-L-cysteine + [acceptor protein]-L-lysine = [E2 ubiquitin-conjugating enzyme]-L-cysteine + [acceptor protein]-N(6)-ubiquitinyl-L-lysine.
  Cofactors: Zn(2+)
Member: Probable E3 ubiquitin-protein ligase ARI2, gene ARI2 (At2g16090), UniProt Q84RR2, EC 2.3.2.31
  [E2 ubiquitin-conjugating enzyme]-S-ubiquitinyl-L-cysteine + [acceptor protein]-L-lysine = [E2 ubiquitin-conjugating enzyme]-L-cysteine + [acceptor protein]-N(6)-ubiquitinyl-L-lysine.
  Cofactors: Zn(2+)
  Function: Might act as an E3 ubiquitin-protein ligase, or as part of E3 complex, which accepts ubiquitin from specific E2 ubiquitin-conjugating enzymes and then transfers it to substrates.
Member: Probable E3 ubiquitin-protein ligase ARI3, gene ARI3 (At3g27710), UniProt Q9LVX0, EC 2.3.2.31
  [E2 ubiquitin-conjugating enzyme]-S-ubiquitinyl-L-cysteine + [acceptor protein]-L-lysine = [E2 ubiquitin-conjugating enzyme]-L-cysteine + [acceptor protein]-N(6)-ubiquitinyl-L-lysine.
  Cofactors: Zn(2+)
Member: Putative E3 ubiquitin-protein ligase ARI4, gene ARI4 (At3g27720), UniProt Q9LVW9, EC 2.3.2.31
  [E2 ubiquitin-conjugating enzyme]-S-ubiquitinyl-L-cysteine + [acceptor protein]-L-lysine = [E2 ubiquitin-conjugating enzyme]-L-cysteine + [acceptor protein]-N(6)-ubiquitinyl-L-lysine.
  Cofactors: Zn(2+)
Member: Probable E3 ubiquitin-protein ligase ARI5, gene ARI5 (At1g05890), UniProt Q8L829, EC 2.3.2.31
  [E2 ubiquitin-conjugating enzyme]-S-ubiquitinyl-L-cysteine + [acceptor protein]-L-lysine = [E2 ubiquitin-conjugating enzyme]-L-cysteine + [acceptor protein]-N(6)-ubiquitinyl-L-lysine.
  Cofactors: Zn(2+)
Member: Putative E3 ubiquitin-protein ligase ARI6, gene ARI6 (At1g63760), UniProt P0C8K8, EC 2.3.2.31
  [E2 ubiquitin-conjugating enzyme]-S-ubiquitinyl-L-cysteine + [acceptor protein]-L-lysine = [E2 ubiquitin-conjugating enzyme]-L-cysteine + [acceptor protein]-N(6)-ubiquitinyl-L-lysine.
  Cofactors: Zn(2+)
Member: Probable E3 ubiquitin-protein ligase ARI7, gene ARI7 (At2g31510), UniProt Q84RR0, EC 2.3.2.31
  [E2 ubiquitin-conjugating enzyme]-S-ubiquitinyl-L-cysteine + [acceptor protein]-L-lysine = [E2 ubiquitin-conjugating enzyme]-L-cysteine + [acceptor protein]-N(6)-ubiquitinyl-L-lysine.
  Cofactors: Zn(2+)
Member: Probable E3 ubiquitin-protein ligase ARI8, gene ARI8 (At1g65430), UniProt Q8W468, EC 2.3.2.31
  [E2 ubiquitin-conjugating enzyme]-S-ubiquitinyl-L-cysteine + [acceptor protein]-L-lysine = [E2 ubiquitin-conjugating enzyme]-L-cysteine + [acceptor protein]-N(6)-ubiquitinyl-L-lysine.
  Cofactors: Zn(2+)
  Function: Might act as an E3 ubiquitin-protein ligase, or as part of E3 complex, which accepts ubiquitin from specific E2 ubiquitin-conjugating enzymes and then transfers it to substrates.
Member: Probable E3 ubiquitin-protein ligase ARI9, gene ARI9 (At2g31770), UniProt Q9SKC3, EC 2.3.2.31
  [E2 ubiquitin-conjugating enzyme]-S-ubiquitinyl-L-cysteine + [acceptor protein]-L-lysine = [E2 ubiquitin-conjugating enzyme]-L-cysteine + [acceptor protein]-N(6)-ubiquitinyl-L-lysine.
  Cofactors: Zn(2+)
Member: ARM REPEAT PROTEIN INTERACTING WITH ABF2, gene ARIA (At5g19330), UniProt B9DHT4
  Location: Nucleus
  Function: May act as a substrate-specific adapter of an E3 ubiquitin-protein ligase complex (CUL3-RBX1-BTB) which mediates the ubiquitination and subsequent proteasomal degradation of target proteins (By similarity). Acts as a positive regulator of ABA response via the modulation of the transcriptional activity of ABF2, a transcription factor which controls ABA-dependent gene expression via the G-box-type ABA-responsive elements. Negative regulator of seed germination and young seedling growth.
Member: Protein ALTERED SEED GERMINATION 2, gene ASG2 (At5g10940), UniProt Q94BQ3
  Location: Nucleus. Cytoplasm, cytosol
  Function: May function as a substrate adapter for CUL4-DDB1 E3 ubiquitin-protein ligase complex (Probable). Negative regulator of fatty acid biosynthetic process and accumulation (PubMed:28663238). Acts as an abscisic acid (ABA) negative regulator (PubMed:26147561). Involved in responses to salt (NaCl) and osmotic (e.g. in response to mannitol and PEG) stresses (PubMed:26147561).
  Evidence for the pathway: by similarity
Member: SKP1-like protein 10, gene ASK10 (At3g21860), UniProt Q9LSX8
  Location: Nucleus
  Function: Involved in ubiquitination and subsequent proteasomal degradation of target proteins. Together with CUL1, RBX1 and a F-box protein, it forms a SCF E3 ubiquitin ligase complex. The functional specificity of this complex depends on the type of F-box protein. In the SCF complex, it serves as an adapter that links the F-box protein to CUL1 (By similarity).
Member: SKP1-like protein 11, gene ASK11 (At4g34210), UniProt O49484
  Location: Nucleus
  Function: Involved in ubiquitination and subsequent proteasomal degradation of target proteins. Together with CUL1, RBX1 and a F-box protein, it forms a SCF E3 ubiquitin ligase complex. The functional specificity of this complex depends on the type of F-box protein. In the SCF complex, it serves as an adapter that links the F-box protein to CUL1 (By similarity). Plays a role during early flowers reproductive development.
Member: SKP1-like protein 12, gene ASK12 (At4g34470), UniProt O65674
  Location: Nucleus
  Function: Involved in ubiquitination and subsequent proteasomal degradation of target proteins. Together with CUL1, RBX1 and a F-box protein, it forms a SCF E3 ubiquitin ligase complex. The functional specificity of this complex depends on the type of F-box protein. In the SCF complex, it serves as an adapter that links the F-box protein to CUL1 (By similarity). Plays a role during early flowers reproductive development.
Member: SKP1-like protein 13, gene ASK13 (At3g60010), UniProt Q9M1X5
  Location: Nucleus
  Function: Involved in ubiquitination and subsequent proteasomal degradation of target proteins. Together with CUL1, RBX1 and a F-box protein, it forms a SCF E3 ubiquitin ligase complex. The functional specificity of this complex depends on the type of F-box protein. In the SCF complex, it serves as an adapter that links the F-box protein to CUL1 (By similarity).
Member: SKP1-like protein 14, gene ASK14 (At2g03170), UniProt O81057
  Location: Nucleus
  Function: Involved in ubiquitination and subsequent proteasomal degradation of target proteins. Together with CUL1, RBX1 and a F-box protein, it forms a SCF E3 ubiquitin ligase complex. The functional specificity of this complex depends on the type of F-box protein. In the SCF complex, it serves as an adapter that links the F-box protein to CUL1 (By similarity).
Member: SKP1-like protein 15, gene ASK15 (At3g25650), UniProt Q1PEL7
  Location: Nucleus
  Function: Involved in ubiquitination and subsequent proteasomal degradation of target proteins. Together with CUL1, RBX1 and a F-box protein, it forms a SCF E3 ubiquitin ligase complex. The functional specificity of this complex depends on the type of F-box protein. In the SCF complex, it serves as an adapter that links the F-box protein to CUL1 (By similarity).
Member: SKP1-like protein 16, gene ASK16 (At2g03190), UniProt O81055
  Location: Nucleus
  Function: Involved in ubiquitination and subsequent proteasomal degradation of target proteins. Together with CUL1, RBX1 and a F-box protein, it forms a SCF E3 ubiquitin ligase complex. The functional specificity of this complex depends on the type of F-box protein. In the SCF complex, it serves as an adapter that links the F-box protein to CUL1 (By similarity).
Member: SKP1-like protein 17, gene ASK17 (At2g20160), UniProt Q9SL65
  Location: Nucleus
  Function: Involved in ubiquitination and subsequent proteasomal degradation of target proteins. Together with CUL1, RBX1 and a F-box protein, it forms a SCF E3 ubiquitin ligase complex. The functional specificity of this complex depends on the type of F-box protein. In the SCF complex, it serves as an adapter that links the F-box protein to CUL1 (By similarity). Probably implicated in incompatibility response after hybridization.
Member: SKP1-like protein 18, gene ASK18 (At1g10230), UniProt Q9SY65
  Location: Nucleus
  Function: Involved in ubiquitination and subsequent proteasomal degradation of target proteins. Together with CUL1, RBX1 and a F-box protein, it forms a SCF E3 ubiquitin ligase complex. The functional specificity of this complex depends on the type of F-box protein. In the SCF complex, it serves as an adapter that links the F-box protein to CUL1 (By similarity).
Member: SKP1-like protein 19, gene ASK19 (At2g03160), UniProt O81058
  Location: Nucleus
  Function: Involved in ubiquitination and subsequent proteasomal degradation of target proteins. Together with CUL1, RBX1 and a F-box protein, it forms a SCF E3 ubiquitin ligase complex. The functional specificity of this complex depends on the type of F-box protein. In the SCF complex, it serves as an adapter that links the F-box protein to CUL1 (By similarity).
Member: SKP1-like protein 20, gene ASK20 (At2g45950), UniProt A8MQG7
  Location: Nucleus
  Function: Involved in ubiquitination and subsequent proteasomal degradation of target proteins. Together with CUL1, RBX1 and a F-box protein, it forms a SCF E3 ubiquitin ligase complex. The functional specificity of this complex depends on the type of F-box protein. In the SCF complex, it serves as an adapter that links the F-box protein to CUL1 (By similarity).
Member: SKP1-like protein 21, gene ASK21 (At3g61415), UniProt Q8LF97
  Location: Nucleus
  Function: Involved in ubiquitination and subsequent proteasomal degradation of target proteins. Together with CUL1, RBX1 and a F-box protein, it forms a SCF E3 ubiquitin ligase complex. The functional specificity of this complex depends on the type of F-box protein. In the SCF complex, it serves as an adapter that links the F-box protein to CUL1 (By similarity).
Member: SKP1-like protein 3, gene ASK3 (At2g25700), UniProt Q9SL93
  Location: Nucleus
  Function: Involved in ubiquitination and subsequent proteasomal degradation of target proteins. Together with CUL1, RBX1 and a F-box protein, it forms a SCF E3 ubiquitin ligase complex. The functional specificity of this complex depends on the type of F-box protein. In the SCF complex, it serves as an adapter that links the F-box protein to CUL1 (By similarity).
Member: SKP1-like protein 4, gene ASK4 (At1g20140), UniProt Q9LNT9
  Location: Nucleus
  Function: Involved in ubiquitination and subsequent proteasomal degradation of target proteins. Together with CUL1, RBX1 and a F-box protein, it forms a SCF E3 ubiquitin ligase complex. The functional specificity of this complex depends on the type of F-box protein. In the SCF complex, it serves as an adapter that links the F-box protein to CUL1 (By similarity).
Member: SKP1-like protein 5, gene ASK5 (At3g60020), UniProt Q9M1X4
  Location: Nucleus
  Function: Involved in ubiquitination and subsequent proteasomal degradation of target proteins. Together with CUL1, RBX1 and a F-box protein, it forms a SCF E3 ubiquitin ligase complex. The functional specificity of this complex depends on the type of F-box protein. In the SCF complex, it serves as an adapter that links the F-box protein to CUL1 (By similarity).
Member: SKP1-like protein 6, gene ASK6 (At3g53060), UniProt Q1PEF6
  Location: Nucleus
  Function: Involved in ubiquitination and subsequent proteasomal degradation of target proteins. Together with CUL1, RBX1 and a F-box protein, it forms a SCF E3 ubiquitin ligase complex. The functional specificity of this complex depends on the type of F-box protein. In the SCF complex, it serves as an adapter that links the F-box protein to CUL1 (By similarity).
Member: SKP1-like protein 7, gene ASK7 (At3g21840), UniProt Q9LSY0
  Location: Nucleus
  Function: Involved in ubiquitination and subsequent proteasomal degradation of target proteins. Together with CUL1, RBX1 and a F-box protein, it forms a SCF E3 ubiquitin ligase complex. The functional specificity of this complex depends on the type of F-box protein. In the SCF complex, it serves as an adapter that links the F-box protein to CUL1 (By similarity).
Member: SKP1-like protein 8, gene ASK8 (At3g21830), UniProt Q9LSY1
  Location: Nucleus
  Function: Involved in ubiquitination and subsequent proteasomal degradation of target proteins. Together with CUL1, RBX1 and a F-box protein, it forms a SCF E3 ubiquitin ligase complex. The functional specificity of this complex depends on the type of F-box protein. In the SCF complex, it serves as an adapter that links the F-box protein to CUL1 (By similarity).
Member: SKP1-like protein 9, gene ASK9 (At3g21850), UniProt Q9LSX9
  Location: Nucleus
  Function: Involved in ubiquitination and subsequent proteasomal degradation of target proteins. Together with CUL1, RBX1 and a F-box protein, it forms a SCF E3 ubiquitin ligase complex. The functional specificity of this complex depends on the type of F-box protein. In the SCF complex, it serves as an adapter that links the F-box protein to CUL1 (By similarity).
Member: RING-H2 finger protein ATL1, gene ATL1 (At1g04360), UniProt P93823, EC 2.3.2.27
  S-ubiquitinyl-[E2 ubiquitin-conjugating enzyme]-L-cysteine + [acceptor protein]-L-lysine = [E2 ubiquitin-conjugating enzyme]-L-cysteine + N(6)-ubiquitinyl-[acceptor protein]-L-lysine.
  Location: Membrane; Single-pass membrane protein
Member: RING-H2 finger protein ATL10, gene ATL10 (At1g49220), UniProt P0C034, EC 2.3.2.27
  S-ubiquitinyl-[E2 ubiquitin-conjugating enzyme]-L-cysteine + [acceptor protein]-L-lysine = [E2 ubiquitin-conjugating enzyme]-L-cysteine + N(6)-ubiquitinyl-[acceptor protein]-L-lysine.
  Location: Membrane; Single-pass membrane protein
Member: RING-H2 finger protein ATL11, gene ATL11 (At1g72200), UniProt Q84W40, EC 2.3.2.27
  S-ubiquitinyl-[E2 ubiquitin-conjugating enzyme]-L-cysteine + [acceptor protein]-L-lysine = [E2 ubiquitin-conjugating enzyme]-L-cysteine + N(6)-ubiquitinyl-[acceptor protein]-L-lysine.
  Location: Membrane; Single-pass membrane protein
Member: Putative RING-H2 finger protein ATL12, gene ATL12 (At2g20030), UniProt Q9SL78, EC 2.3.2.27
  S-ubiquitinyl-[E2 ubiquitin-conjugating enzyme]-L-cysteine + [acceptor protein]-L-lysine = [E2 ubiquitin-conjugating enzyme]-L-cysteine + N(6)-ubiquitinyl-[acceptor protein]-L-lysine.
  Location: Membrane; Single-pass membrane protein
Member: RING-H2 finger protein ATL13, gene ATL13 (At4g30400), UniProt Q940Q4, EC 2.3.2.27
  S-ubiquitinyl-[E2 ubiquitin-conjugating enzyme]-L-cysteine + [acceptor protein]-L-lysine = [E2 ubiquitin-conjugating enzyme]-L-cysteine + N(6)-ubiquitinyl-[acceptor protein]-L-lysine.
  Location: Membrane; Single-pass membrane protein
Member: RING-H2 finger protein ATL14, gene ATL14 (At4g30370), UniProt Q9M0C3, EC 2.3.2.27
  S-ubiquitinyl-[E2 ubiquitin-conjugating enzyme]-L-cysteine + [acceptor protein]-L-lysine = [E2 ubiquitin-conjugating enzyme]-L-cysteine + N(6)-ubiquitinyl-[acceptor protein]-L-lysine.
  Location: Membrane; Single-pass membrane protein
Member: E3 ubiquitin-protein ligase ATL15, gene ATL15 (At1g22500), UniProt Q9SK92, EC 2.3.2.27
  S-ubiquitinyl-[E2 ubiquitin-conjugating enzyme]-L-cysteine + [acceptor protein]-L-lysine = [E2 ubiquitin-conjugating enzyme]-L-cysteine + N(6)-ubiquitinyl-[acceptor protein]-L-lysine. PMID:15644464, PMID:16339806
  Location: Membrane; Single-pass membrane protein
  Function: E3 ubiquitin-protein ligase able to catalyze polyubiquitination with ubiquitin-conjugating enzyme E2 UBC8, UBC10, UBC11, UBC28 and UBC29 in vitro.
Member: RING-H2 finger protein ATL16, gene ATL16 (At5g43420), UniProt Q9LSW9, EC 2.3.2.27
  S-ubiquitinyl-[E2 ubiquitin-conjugating enzyme]-L-cysteine + [acceptor protein]-L-lysine = [E2 ubiquitin-conjugating enzyme]-L-cysteine + N(6)-ubiquitinyl-[acceptor protein]-L-lysine.
  Location: Membrane; Single-pass membrane protein
Member: RING-H2 finger protein ATL17, gene ATL17 (At4g15975), UniProt Q8LF65, EC 2.3.2.27
  S-ubiquitinyl-[E2 ubiquitin-conjugating enzyme]-L-cysteine + [acceptor protein]-L-lysine = [E2 ubiquitin-conjugating enzyme]-L-cysteine + N(6)-ubiquitinyl-[acceptor protein]-L-lysine.
  Location: Membrane; Single-pass membrane protein
  Function: May be involved in the early steps of the plant defense signaling pathway.
Member: RING-H2 finger protein ATL18, gene ATL18 (At4g38140), UniProt Q9SZL4, EC 2.3.2.27
  S-ubiquitinyl-[E2 ubiquitin-conjugating enzyme]-L-cysteine + [acceptor protein]-L-lysine = [E2 ubiquitin-conjugating enzyme]-L-cysteine + N(6)-ubiquitinyl-[acceptor protein]-L-lysine.
  Location: Membrane; Single-pass membrane protein
Member: Putative RING-H2 finger protein ATL19, gene ATL19 (At1g53010), UniProt Q9C919, EC 2.3.2.27
  S-ubiquitinyl-[E2 ubiquitin-conjugating enzyme]-L-cysteine + [acceptor protein]-L-lysine = [E2 ubiquitin-conjugating enzyme]-L-cysteine + N(6)-ubiquitinyl-[acceptor protein]-L-lysine.
  Location: Membrane; Single-pass membrane protein
Member: RING-H2 finger protein ATL2, gene ATL2 (At3g16720), UniProt Q8L9T5, EC 2.3.2.27
  S-ubiquitinyl-[E2 ubiquitin-conjugating enzyme]-L-cysteine + [acceptor protein]-L-lysine = [E2 ubiquitin-conjugating enzyme]-L-cysteine + N(6)-ubiquitinyl-[acceptor protein]-L-lysine.
  Location: Membrane; Single-pass membrane protein
  Function: May be involved in the early steps of the plant defense signaling pathway.
Member: RING-H2 finger protein ATL20, gene ATL20 (At1g28040), UniProt Q9C7E9, EC 2.3.2.27
  S-ubiquitinyl-[E2 ubiquitin-conjugating enzyme]-L-cysteine + [acceptor protein]-L-lysine = [E2 ubiquitin-conjugating enzyme]-L-cysteine + N(6)-ubiquitinyl-[acceptor protein]-L-lysine.
  Location: Membrane; Single-pass membrane protein
Member: Putative RING-H2 finger protein ATL21A, gene ATL21A (At2g46495), UniProt P0CH01, EC 2.3.2.27
  S-ubiquitinyl-[E2 ubiquitin-conjugating enzyme]-L-cysteine + [acceptor protein]-L-lysine = [E2 ubiquitin-conjugating enzyme]-L-cysteine + N(6)-ubiquitinyl-[acceptor protein]-L-lysine.
  Location: Membrane; Single-pass membrane protein
Member: Putative RING-H2 finger protein ATL21B, gene ATL21B (At2g46494), UniProt P0CH02, EC 2.3.2.27
  S-ubiquitinyl-[E2 ubiquitin-conjugating enzyme]-L-cysteine + [acceptor protein]-L-lysine = [E2 ubiquitin-conjugating enzyme]-L-cysteine + N(6)-ubiquitinyl-[acceptor protein]-L-lysine.
  Location: Membrane; Single-pass membrane protein
Member: Putative RING-H2 finger protein ATL21C, gene ATL21C (At2g46493), UniProt P0CH03, EC 2.3.2.27
  S-ubiquitinyl-[E2 ubiquitin-conjugating enzyme]-L-cysteine + [acceptor protein]-L-lysine = [E2 ubiquitin-conjugating enzyme]-L-cysteine + N(6)-ubiquitinyl-[acceptor protein]-L-lysine.
  Location: Membrane; Single-pass membrane protein
Member: RING-H2 finger protein ATL22, gene ATL22 (At2g25410), UniProt Q9SKK8, EC 2.3.2.27
  S-ubiquitinyl-[E2 ubiquitin-conjugating enzyme]-L-cysteine + [acceptor protein]-L-lysine = [E2 ubiquitin-conjugating enzyme]-L-cysteine + N(6)-ubiquitinyl-[acceptor protein]-L-lysine.
  Location: Membrane; Single-pass membrane protein
Member: E3 ubiquitin-protein ligase ATL23, gene ATL23 (At5g42200), UniProt Q8L9W3, EC 2.3.2.27
  S-ubiquitinyl-[E2 ubiquitin-conjugating enzyme]-L-cysteine + [acceptor protein]-L-lysine = [E2 ubiquitin-conjugating enzyme]-L-cysteine + N(6)-ubiquitinyl-[acceptor protein]-L-lysine. PMID:15644464, PMID:16339806
  Location: Membrane; Single-pass membrane protein
Member: RING-H2 finger protein ATL28, gene ATL28 (At2g35420), UniProt Q6NKR1, EC 2.3.2.27
  S-ubiquitinyl-[E2 ubiquitin-conjugating enzyme]-L-cysteine + [acceptor protein]-L-lysine = [E2 ubiquitin-conjugating enzyme]-L-cysteine + N(6)-ubiquitinyl-[acceptor protein]-L-lysine.
  Location: Membrane; Single-pass membrane protein
Member: RING-H2 finger protein ATL29, gene ATL29 (At4g17920), UniProt O49691, EC 2.3.2.27
  S-ubiquitinyl-[E2 ubiquitin-conjugating enzyme]-L-cysteine + [acceptor protein]-L-lysine = [E2 ubiquitin-conjugating enzyme]-L-cysteine + N(6)-ubiquitinyl-[acceptor protein]-L-lysine.
  Location: Membrane; Single-pass membrane protein
Member: RING-H2 finger protein ATL3, gene ATL3 (At1g72310), UniProt Q9XF63, EC 2.3.2.27
  S-ubiquitinyl-[E2 ubiquitin-conjugating enzyme]-L-cysteine + [acceptor protein]-L-lysine = [E2 ubiquitin-conjugating enzyme]-L-cysteine + N(6)-ubiquitinyl-[acceptor protein]-L-lysine.
  Location: Membrane; Single-pass membrane protein
Member: RING-H2 finger protein ATL30, gene ATL30 (At5g46650), UniProt Q9FIR0, EC 2.3.2.27
  S-ubiquitinyl-[E2 ubiquitin-conjugating enzyme]-L-cysteine + [acceptor protein]-L-lysine = [E2 ubiquitin-conjugating enzyme]-L-cysteine + N(6)-ubiquitinyl-[acceptor protein]-L-lysine.
  Location: Membrane; Single-pass membrane protein
Member: E3 ubiquitin-protein ligase ATL31, gene ATL31 (At5g27420), UniProt Q8LGA5, EC 2.3.2.27
  S-ubiquitinyl-[E2 ubiquitin-conjugating enzyme]-L-cysteine + [acceptor protein]-L-lysine = [E2 ubiquitin-conjugating enzyme]-L-cysteine + N(6)-ubiquitinyl-[acceptor protein]-L-lysine. PMID:19702666
  Location: Membrane; Single-pass membrane protein

Pathway: protein ubiquitination (protein modification) in Arabidopsis thaliana (Mouse-ear cress). (part 1 of 7)
